MNXR101491: L methionine transport out via proton antiport

Reaction: PMF (MNXM01) [side 1] + L-methionine (MNXM738804) [side 2] = PMF (MNXM01) [side 2] + L-methionine (MNXM738804) [side 1]
Mass and charge balanced. Transport between compartments.
Compounds:
- PMF (MNXM01; mnx:PMF), H, charge 1, SMILES [H+]
- L-methionine (MNXM738804; chebi:57844), C5H11NO2S, charge 0, SMILES CSCC[C@H]([NH3+])C(=O)[O-]

The same reaction in each source database:
- BiGG METt3 (L methionine transport out via proton antiport): H+ [cytosol] + L-Methionine [extracellular] = L-Methionine [cytosol] + H+ [extracellular]
- BiGG METt3pp (L-methionine tranport out via proton antiport (periplasm)): H+ [cytosol] + L-Methionine [periplasm] = L-Methionine [cytosol] + H+ [periplasm]
- MetaCyc RXN0-7050 (L-methionine:proton antiport): H+ [outside] + L-methionine [inside] <=> H+ [inside] + L-methionine [outside]
- Rhea 73267: L-methionine(in) + H(+)(out) = L-methionine(out) + H(+)(in)
- ModelSEED rxn05615 (L-methionine transport out via proton antiport; L-methionine:proton antiport; METt3): L-Methionine [inside] + H+ [outside] = L-Methionine [outside] + H+ [inside]
